Organism: Homo sapiens
Source: HGNC, mainclass

Members (6):
CBLL1, METTL14, METTL3, VIRMA, WTAP, ZC3H13

Category: m6A methyltransferase complex